RRM (Ribonucleotide reductase M1-2)
Signalling relations curated in SPIKE. Organism: Homo sapiens.
This reductase catalyzes the formation of deoxyribonucleotides from ribonucleotides.

Complex with members: RRM2, RRM1